Reaction: 1-hydroperoxy-8-carboxyoctyl 3,4-epoxynon-(2E)-enyl ether = nonanedioate + (E)-4-oxonon-2-enal
Not balanced or not checked.
Compounds:
- 1-hydroperoxy-8-carboxyoctyl 3,4-epoxynon-(2E)-enyl ether (MNXM164037; biggM:CE6504), C18H32O6, charge 0, SMILES CCCCCC1O/C1=C/COC(CCCCCCCC(=O)O)OO
- nonanedioate (MNXM731023; chebi:78208), C9H14O4, charge -2, SMILES O=C([O-])CCCCCCCC(=O)[O-]
- (E)-4-oxonon-2-enal (MNXM7935; chebi:58972), C9H14O2, charge 0, SMILES CCCCCC(=O)/C=C/C=O

The same reaction in each source database:
- BiGG: 3 H+ + Azelaic acid; nonanedioic acid + 4-oxo-2-nonenal = 1-hydroperoxy-8-carboxyoctyl 3,4-epoxynon-(2E)-enyl ether
- BiGG: 5 H+ + Azelaic acid; nonanedioic acid + 4-oxo-2-nonenal = 1-hydroperoxy-8-carboxyoctyl 3,4-epoxynon-(2E)-enyl ether
- VMH: 1-hydroperoxy-8-carboxyoctyl 3,4-epoxynon-(2E)-enyl ether => 5 h + 4-oxo-2-nonenal + Azelaic acid

Names: RE3420; RE3420C

Source identifiers: BiGG RE3420C, BiGG RE3420C_1, VMH RE3420C
MetaNetX MNXR103893
